PTN signalling
Organism: Homo sapiens
Source: CellChatDB v2

Ligand -> receptor pairs (+ joins subunits):
- PTN -> PTPRZ1 (secreted signaling; PMID 28356350, 25620911)
- PTN -> SDC1 (secreted signaling; PMID 28356350, 25620911)
- PTN -> SDC2 (secreted signaling; PMID 28356350, 25620911)
- PTN -> SDC3 (secreted signaling; PMID 28356350, 25620911)
- PTN -> SDC4 (secreted signaling; PMID 28356350, 25620911)
- PTN -> ITGAV+ITGB3 (secreted signaling; PMID 28356350, 25620911)
- PTN -> NCL (secreted signaling; PMID 28356350, 25620911)
- PTN -> ALK (secreted signaling; PMID 28356350, 25620911)

Ligand-side genes: PTN (Pleiotrophin)
Receptor genes: ALK (ALK tyrosine kinase receptor); ITGAV (Integrin alpha-V); ITGB3 (Integrin beta-3); NCL; PTPRZ1 (Receptor-type tyrosine-protein phosphatase zeta); SDC1 (Syndecan-1); SDC2 (Syndecan-2); SDC3 (Syndecan-3); SDC4 (Syndecan-4)